Text mining of the figure suggests these Homo sapiens genes: RASGRP1, PTH, SGK1, DUSP6, WNK1, WNK4, KLHL3, CUL3, OSR1

Caption: Proposed integrated model of NCC regulation. The Na+–Cl− co-transporter (NCC) is the principal salt absorptive pathway in the distal convoluted tubule (DCT). The NCC is activated by kinase-induced phosphorylation (P) via the with-no-lysine [K] (WNK) and its downstream target kinases, SPS/Ste20-related proline–alanine-rich kinase (SPAK) and oxidative stress responsive (OSR) and deactivated by phosphatase-induced dephosphorylation via protein phosphatase 1-3-4 (PP1-3-4). Activation of SPAK is enhanced via attachment of the mouse protein-25 (MO25). The expression of NCC is directly regulated via ubiquitination and subsequent endocytosis of NCC via the RAS guanyl nucleotide-releasing protein (RasGRP) and its downstream target extracellular signal-regulated protein kinase (ERK) 1/2 and NEDD4-2 or indirectly via ubiquitination and suppression of WNK by the cullin3 (CUL3)/kelch-like-3 (KLHL3) ubiquitin ligase complex. ERK1/2 is inhibited by DUSP6 and the phosphatases are inhibited by an endogenous inhibitor 1 (I1). Further studies are required to evaluate the NCC regulatory effects of parvalbumin (PV) via modulations of the ATP-induced Ca2+signaling. The modulators of these regulatory events include parathyroid hormone (PTH), aldosterone, purine receptors and cAMP elevating hormones.
Paper: Regulatory control of the Na–Cl co-transporter NCC and its therapeutic potential for hypertension. Nur Farah Meor Azlan, et al. Acta Pharm Sin B. 2021 May;11(5):1117-1128. PMC8144889, F2
Pathway figure: Regulatory control of the Na–Cl co-transporter NCC and its therapeutic potential for hypertension
